EC 3.4.22.64: caspase-11 (BRENDA) (part 3 of 4)
Reaction: strict requirement for Asp at the P1 position and has a preferred cleavage sequence of (Ile/Leu/Val/Phe)-Gly-His-Asp-/-
Post-translational modification in Mus musculus: proteolytic modification (procaspase-11 can autoprocess itself in vitro) [Kang 2000]; proteolytic modification (the adaptor protein TRIF upregulates procaspase-11 expression, and this upregulation is required for caspase-11 processing and activation) [Shin 2013]; proteolytic modification (TRIF is required for the processing of procaspase-11 into the cleaved caspase-11 forms. IFNs or lipopolyaccharides alone are not sufficient to trigger caspase-11 processing, but an unidentified factor derived from live Gram-negative bacteria is required, which is likely a mechanism to ensure that inflammatory responses do not proceed in the absence of active infection) [Vigano 2013]; proteolytic modification (the enzyme is produced as procaspase-11 and activated by proteolytic cleavage. After transcription and translation, a large amount of procaspase-11 and proIL-1beta, proIL-18 is generated and distributed in the cytoplasm. LPS binds with procaspase-11, initiate procaspase-11 oligomerization and form mature/activated caspase-11) [Huang 2019]; proteolytic modification (tetrameric aggregation of caspase-11 is thought to promote the autoprocessing and activation of caspase-11, activation mechanism of caspase-11, overview. The tetramerization of the N-terminal CARD prevents catalytic domain autoinhibition, leading to the caspase-11 activation. The hydrophobic interface is critical for the cellular activation of the caspase-11 inflammasome) [Liu 2020]; proteolytic modification (the enzyme needs to be self-cleaved to become activated, autoprocessing at the interdomain linker. Enzyme mutant D285A is non-cleavable. Caspase-11 autoprocessing mediates noncanonical inflammasome assembly) [Akuma 2024]; proteolytic modification (LPS activates pro-caspase-11 cleavage and activation of caspase-11 functions) [Cheng 2023]; phosphoprotein (L-adrenaline binds ADRA2B, activating PKA. Activated PKA facilitates caspase-11 phosphorylation) [Agnew 2021]; proteolytic modification (caspases are expressed in most cells as inactive monomeric zymogens (pro-caspases), requiring processing and heterodimerization to facilitate their activation. Caspase-11 auto-proteolysis is essential for its activation and the subsequent regulation of downstream events. Caspase-11 activation, induced experimentally via its overexpression or cytoplasmic LPS stimulation, induces two autoproteolysis events, resulting in the removal of the N-terminal CARD domain from the large subunit and separating the large and small catalytic domains) [Agnew 2021]
Post-translational modification in Mus musculus: proteolytic modification (caspase-11, the murine counterpart of caspase-4, acquires protease activity within the noncanonical inflammasome by forming a dimer that self-cleaves at D285 to cleave GSDMD) [Chan 2023]; proteolytic modification (caspase-11 performs LPS-induced autoprocessing to activate itself. Mutations of Arg310 inhibit infection- or LPS-induced pyroptosis) [Li 2021]; side-chain modification (arginine ADP-riboxanase OspC3 catalyses ADP-riboxanation on arginine 310 in caspase-11. A 17-Da loss occurs on the phosphoribosylated arginine caused by non-specific pyrophosphohydrolase, NUDT16, which removes an AMP from OspC3-modified caspase-11. Deamino-NAD+, biotin-NAD+, epsilon-NAD+ or nicotinamide guanine dinucleotide (NGD+) allow modifications that preserve the mass difference between the cognate analogue and NAD+ confirming the transfer of ADPR to caspase-11 with Nam being the leaving group. OspC3 modifies Arg310 of caspase-11 by two steps. First, the arginine Ndelta (rather than Nomega) performs nucleophilic substitution of the Nam in NAD+. Second, the ribosyl-2'-OH of ADPR initiates a deamination to remove one Nomega, forming an oxazolidine ring. Although OspC3(D177A) mutant-modified caspase-11 is sensitive to ADP-ribosylarginine hydrolase (ADPRH), wild-type OspC3-catalysed ADP-riboxanation resists demodification by ADPRH and other known host ADP-ribosylhydrolases. OspC3 blocks LPS-induced caspase-11 autoprocessing) [Li 2021]
Variants in Mus musculus: targeting Casp11 exon 5 for deletion in C57BL/6 embryonic stem cells. Strain 129 mice, like Casp11-/- mutant mice, exhibits defects in IL-1beta production and harbours a mutation in the Casp11 locus that attenuates caspase-11 expression [Kayagaki 2011]; all Casp1-/- mice also lack caspase-11, due to the generation of the Casp1-/- line in the 129 mouse strain background, which express a mis-spliced and truncated version of the Casp11 messenger RNA [Shin 2013]; recombination and segregation of the nonfunctional Casp11 gene away from the Casp1-/- locus is nearly impossible because Casp1 and Casp11 occur only about 1500 bp apart on chromosome 9 in mice [Ng 2013]; all Casp1-/- mouse strains generated from 129 embryonic stem cells also lack caspase-11 due to a 5-bp deletion in the caspase-11 locus that causes loss of the catalytic domain. As the caspase-11 and caspase-1 loci are located physically close together, the mutations do not segregate during backcrossing, leading to double mutant mice [Vigano 2013]; generation of Casp11-/- knockout mice, overview. The common mouse knockout strategy is to inject genetically targeted 129-derived ES cells into host C57BL/6 blastocysts and then backcross the chimera with other strains, commonly C57BL/6, for over 10 generations [Stowe 2015]; generation of Casp11-/- mice, all existing caspase-1 deficient mice also lack Caspase-11 due to the backcrossing of a mutant Casp11 allele from 129 into C57BL/6 mice [Aachoui 2013]; C254A (enzymatically inactive) [Lee 2018]; D285A (mutation disrupts the processing site in the linker region between the large and small subunits of caspase-11) [Lee 2018]; generation of Casp11-/- mice. Caspase-11 deficiency impairs bacterial clearance in the lung, phenotype, overview [Perlee 2020]; complete Freund's adjuvant (CFA) injection significantly decreases the hind paw mechanical pain threshold in Von Frey test on 1-7 days after injection and increases the caspase-11 level of ipsilateral dorsal horn of spinal cord on day 2 and day 5 after injection. Compared to wild-type mice, caspase-11-/- mice show significantly higher mechanical pain threshold in the later phase of CFA-induced pain, but not in the early phase, and have no significant difference in 5% formalin induced licking and flinching behavior. In addition, the microglial activation, and the mRNA levels of caspase-1 and IL-18 in the spinal cord of caspase-11-/- mice restore to baseline on the day 5 after CFA injection, but not in wild-type mice. Phenotypes, overview [Liu 2023]
Variants in Mus musculus: C254A/K19E (site-directed mutagenesis, mutations on the helix H1 2 located in the N-terminal side of CARD domain) [Liu 2020]; K19E (site-directed mutagenesis, the charge mutation positions in the middle of helix H1 2) [Liu 2020]; mutations of the helix H1-2 hydrophobic residues abolish the tetramerization of MBP-tagged CARD in solution and fail to induce pyroptosis in cells. The mutations abolish the aggregation of caspase-11 CARD and prohibit the self-cleavage of caspase-11 [Liu 2020]; V13A/L14A/L17A/V21A (site-directed mutagenesis, VLLV-caspase-11 mutant, mutations on the helix H1 2 located in the N-terminal side of CARD domain destroy the hydrophobic interactions) [Liu 2020]; V28E (site-directed mutagenesis, V28E-CARD mutant) [Liu 2020]; C254A (site-directed mutagenesis, the catalytically inactive mutant shows highly reduced speck formation, catalytically deficient Casp11 lacks the ability to oligomerize autonomously) [Akuma 2024]; C254A/D285A (site-directed mutagenesis, an inactive, IDL-uncleavable Casp11 mutant) [Akuma 2024]; D285A (site-directed mutagenesis, mutation of the IDL cleavage site, the non-cleavable mutant shows highly reduced speck formation) [Akuma 2024]; recombinant expression of fluorescently labeled Casp11 in macrophages reveals that cytosolic LPS induces Casp11 speck formation in transformed HEK-293T cells. Both catalytic activity and autoprocessing are required for Casp11 speck formation in an ectopic expression system, and processing of Casp11 via ectopically expressed TEV protease is sufficient to induce Casp11 speck formation. Wild-type caspase-11 recruits catalytically inactive caspase-11 to speck complexes independently of trans-processing [Akuma 2024]; generation of casp11-/- macrophages [Krause 2019]; generation of caspase11-/- mice and caspase1/11-/- mice [Mamantopoulos 2019]; generation of bone marrow-derived Casp-/- macrophages [Zaslona 2020]; generation of Casp-11-/- mice. Cisplatin-induced tubular dilation, loss of brush border, cast formation, and cell lysis in tubules are significantly ameliorated in Casp-11-/- mice. The level of urinary IL-18 is significantly suppressed in Casp-11-/- mice compared with wild-type mice after cisplatin treatment. Deletion of caspase-11 suppresses the infiltration of macrophages and neutrophils in cisplatin-induced acute kidney injury [Miao 2019]; lipopolysaccharide (LPS)-caspase-11 interaction enhances graft-versus-host disease (GVHD) in allogeneic hematopoietic stem cell transplantation (allo-HSCT). Caspase-11 enhances donor T cell expansion in allo-HSCT [Lu 2019]
Variants in Mus musculus: C254A (site-directed mutagenesis, OspC3 also co-immunoprecipitated with inactive p20- and-p10-unprocessed caspase-11) [Li 2021]; K286Y/L287K/S288T (site-directed mutagenesis) [Devant 2023]; K343T/A344P/S345R/I346A/H347K/S348A (site-directed mutagenesis) [Devant 2023]; structure-based engineering of caspase-11 to generate a model of a hypothetical caspase-11-pro-IL-18 complex. this complex, critical exosite residues Trp263 and Arg265 (corresponding to Trp267 and Arg269 in caspase-4) fit into the hydrophobic pocket in pro-IL-18. Introducing caspase-4-specific mutations at His352 and Leu289 in caspase-11 increases its ability to cleave pro-IL-18 in vitro to a level similar to caspase-4 [Devant 2023]
Subunits in Mus musculus: dimer (activation through dimerization) [Ng 2013]; caspase-11 contains two components, an N-terminal caspase recruitment domain (CARD) and a C-terminal catalytic domain. The MBP-tagged caspase-11 CARD domain tetramerizes in solution. An extensive hydrophobic interface formed by the H1-2 helix mediates homotypic CARD interactions. The CARD mediates caspase oligomerization through CARD CARD interaction. The CARD of caspase-11 is essential for LPS-induced pyroptosis. Overall crystal structure of the caspase-11 CARD, overview [Liu 2020]; dimer (inducible dimerization activates caspase-11. Formation of a functional Casp11 inflammasome supramolecular organizing center (SMOC) involves additional steps beyond inducible dimerization, overview) [Akuma 2024]; caspase-11 catalytic activity and autoprocessing at the interdomain linker are required for spontaneous caspase-11 oligomerization in recombinant HEK293T cells [Akuma 2024]; dimer (caspases are expressed in most cells as inactive monomeric zymogens (pro-caspases), requiring processing and heterodimerization to facilitate their activation) [Agnew 2021]
Crystal structure in Mus musculus: purified recombinant caspase-11 CARD, hanging drop vapor diffusion method, the well solution contains 2.4 M ammonium sulfate and 5% isopropanol, 18 C, 1 week, X-ray diffraction structure determination and analysis at 2.8 A resolution [Liu 2020]
Cloning in Mus musculus: overexpression in Rat-1 and HeLa cells induces apoptosis [Wang 1996]; expression in Escherichia coli [Kang 2000]; gene Casp11 [Ng 2013, Aachoui 2013]; gene CASP11, overexpression of FLAG-tagged enzyme in HEK-293T cells, co-expression with HA-tagged cationic channel subunit transient receptor potential channel 1, i.e. TRPC1, subunits p10 and p20 of caspase-11, but not caspase recruitment domain (CARD) alone, is co-immunoprecipitated with TRPC1. FLAG-tagged caspase-11 is able to co-immunoprecipitate independently with HA-tagged TRPC1 N-terminal alone, the N-terminal domain with the transmembrane domain, and the transmembrane domain with the C-terminal domain, but not with the central transmembrane domain alone [Py 2014]; recombinant expression of isolated wild-type and mutant N-terminally MBP-tagged and C-terminally His6-tagged caspase-11 CARD domains in Escherichia coli strains Rosetta and BL21(DE3), recombinant expression of C-terminally EGFP-tagged wild-type and mutant enzymes in HEK-293T cells [Liu 2020]; gene CASP4, recombinant expression of 2xFLAG-tagged wild-type and mutant enzymes in HEK-293T cells [Akuma 2024]; gene Casp4, the murine inflammatory caspases genes are located on syntenic regions of mouse chromosome 9A1 [Agnew 2021]; gene CASP4, recombinant expression of wild-type and mutant enzymes in HEK-293T cells [Li 2021]
Purification in Mus musculus: recombinant MBP-tagged caspase-11 CARD domain, recombinant EGFP-tagged wild-type and mutant enzymes from HEK-293T cells by affinity chromatography and gel filtration [Liu 2020]
Application in Mus musculus: medicine (caspase-11 has a regulatory role in ethanol-induced apoptosis. Suppression of caspase-11 may be a mechanism by which Scutellariae radix (Chineses herbal medicine) exerts its cytoprotective effect) [Kang 2005]; medicine (gasdermin D (GSDMD)-dependent pyroptosis mediated by caspase-11 might be a target in preventing the loss of renal tubular epithelial cells and inflammation in acute kidney injury (AKI)) [Miao 2019]
Names used in Mus musculus: caspase-11 [Arai 2004, Namba 2009, Suyama 2008, Heo 2009, Lee 2008, Bulosan 2009, Melcher 2008, Choi 2009, Kayagaki 2015, Liu 2023, Lu 2019]; caspase-11 (cf 3.4.22.57) [Yi 2009]; caspase-4 [Kayagaki 2011]; Ich-3 [Vigano 2013]; CASP4 [Kayagaki 2015, Perlee 2020, Cheng 2023]; CASP11 [Perlee 2020, Akuma 2024, Krause 2019, Zaslona 2020]; caspase-11/caspase-4 [Krause 2019]; mouse caspase-4 [Bibo-Verdugo 2022]

Protein in Homo sapiens: studied in [Yoo 2011, Ng 2013, Vigano 2013, Huang 2015, Aglietti 2016]
Natural substrates and products in Homo sapiens: gasdermin D + H2O -> gasdermin fragment p30 + gasdermin fragment p20 [Aglietti 2016]
Activators (+) in Homo sapiens: cholera toxin B (a caspase-11-activating toxin) [Ng 2013]; activation through dimerization. Signaling pathways involved in caspase-11 activation, overview [Ng 2013]
Inhibitors (-) in Homo sapiens: wedelolactone (a specific inhibitor of caspase-11) [Huang 2015]
Function in Homo sapiens: metabolism (apoptosis is triggered by the initiator caspases, caspase-2, -8, -9, and -10, which subsequently activate the executioner caspases, caspase-3, -6, and -7) [Ng 2013]; caspase-1, -2, -4, -9, and -11 have particularly long pro-domains that contain either death effector domains (DED) or caspase recruitment domains (CARD), which are thought to confer specificity of activation since they mediate interactions with other DED- and CARD-containing adaptor proteins. Association with these adaptor proteins likely nucleates caspases, increasing their local concentration. This nucleation can favor activation through dimerization [Ng 2013]; physiological function (caspase-11-dependent cell death and interleukin-1beta secretion can only be detected in vitro in the absence of a NAIP/NLRC4 stimulus, e.g. flagellin. Caspase-11 is required for the release of the alarmins, interleukin-1alpha and HMGB1. The role of caspase-11 in pro-interleukin-18 and pro-interleukin-1beta maturation is dependent on NLRP3/ASC/CASP1 inflammasomes. Pro-inflammatory caspases play important roles in innate immunity, analysis of mechanisms by which caspase-11 contributes to host defense. Caspase-11 functions and mechanisms of activation, implications for human disease, overview) [Ng 2013]; physiological function (mechanisms and implications of caspase-11-mediated noncanonical inflammasome activation, importance of this pathway in regulating host defense against intracellular bacterial pathogens. The pathway engages caspase-11 to trigger both caspase-1-dependent and -independent production of the inflammatory cytokines IL-1beta, IL-18, and IL-1alpha, as well as to promote pyroptosis, a form of genetically programmed cell death that is associated with the release of such cytokines. Caspase-11 is regulated in response to extracellular stimuli, such as lipopolysaccharide and interferons) [Vigano 2013]; malfunction (inhibition of caspase-11 expression with either wedelolactone or siRNAs reduces the number of methamphetamine-induced apoptotic cells. In addition, blocking caspase-11 expression inhibits methamphetamine-induced activation of caspase-3 and PARP in vitro and in vivo) [Huang 2015]; physiological function (caspase-11 plays an essential role in methamphetamine-induced dopaminergic neuron apoptosis, the caspase-11/caspase-3 signal pathway is involved in methamphetamine-induced neurotoxicity) [Huang 2015]; physiological function (gasdermin D fragment p30 that is liberated by caspase-11 forms pores in cellular membrane. p30 is only detected in the membrane-containing fraction of immortalized macrophages after caspase-11 activation by lipopolysaccharides) [Aglietti 2016]
Expression in Homo sapiens: poly(ADP-ribose) polymerase-1, PARP-1, regulates the expression of caspase-11 following lipopolysaccharide stimulation. PARP-1 is recruited to the caspase-11 promoter region containing predicted nuclear factor (NF)-kappaB-binding sites, but PARP-1 enzymatic activity is not required for the caspase-11 upregulation. PARP-1 can regulate the induction of caspase-11 at a transcriptional level. PARP-1 participates in the activation of caspase-11 promoter as a coactivator of NF-kappaB [Yoo 2011]; up-regulated (induction of caspase-11 is dependent on NF-kappaB. PARP-1 participates in the activation of caspase-11 promoter as a coactivator of NF-kappaB. Lipopolysaccharide induce the enzyme expression) [Yoo 2011]
Localisation in Homo sapiens: cytosol [Ng 2013, Vigano 2013]
Source tissue in Homo sapiens: macrophage [Vigano 2013]; neuron (dopaminergic) [Huang 2015]; SH-SY5Y cell [Huang 2015]
Post-translational modification in Homo sapiens: proteolytic modification (TRIF is required for the processing of procaspase-11 into the cleaved caspase-11 forms) [Vigano 2013]; proteolytic modification (the enzyme requires activation through proteolytic cleavage) [Huang 2015]
Variants in Homo sapiens: enzyme downregulation by siRNA [Huang 2015]
Subunits in Homo sapiens: dimer (activation through dimerization) [Ng 2013]

Protein in Rattus norvegicus: Casp4 (Q91XW7) [Hur 2001, de Rivero Vaccari 2008]; studied in [de Rivero Vaccari 2009, Fradejas 2010, Ayuso 2010, Huang 2015]
Natural substrates and products in Rattus norvegicus: caspase-11 plays a crucial role in both inflammation and apoptosis. Caspase-11 not only activates caspase-1, that is required for the maturation of proinflammatory cytokines such as interleukin (IL)-1 and IL-18, but also activates caspase-3, leading to cellular apoptosis under pathological conditions. The expression of caspase-11 is strongly induced at both mRNA and protein levels by inflammatory stimuli such as lipopolysaccharide, interferon-Q Q, and tumor necrosis factor-K K in C6 rat glial cells as well as primary astrocytes. Induction of caspase-11 by LPS in astrocytes is mediated through the p38 MAPK pathway. Inflammatory induction of caspase-11 in astrocytes may play an important role in both inflammatory responses involving these cells and auto-regulatory apoptosis of activated astrocytes in inflammatory sites [Hur 2001]
Inhibitors (-) in Rattus norvegicus: wedelolactone (a specific inhibitor of caspase-11) [Huang 2015]
Function in Rattus norvegicus: malfunction (inhibition of caspase-11 expression with either wedelolactone or siRNAs reduces the number of methamphetamine-induced apoptotic cells, silencing of caspase-11 protects PC-12 cells from methamphetamine-induced apoptosis. In addition, blocking caspase-11 expression inhibits methamphetamine-induced activation of caspase-3 and PARP in vitro and in vivo) [Huang 2015]; physiological function (caspase-11 plays an essential role in methamphetamine-induced dopaminergic neuron apoptosis, the caspase-11/caspase-3 signal pathway is involved in methamphetamine-induced neurotoxicity) [Huang 2015]
Expression in Rattus norvegicus: up-regulated (ischemia induces expression in astrocytes) [Fradejas 2010]
Source tissue in Rattus norvegicus: astrocyte [Hur 2001, Fradejas 2010]; glial cell [Hur 2001]; spinal cord [de Rivero Vaccari 2008]; brain [de Rivero Vaccari 2009, Ayuso 2010]; midbrain [Huang 2015]; neuron (dopaminergic) [Huang 2015]; PC-12 cell [Huang 2015]
Post-translational modification in Rattus norvegicus: proteolytic modification (the enzyme requires activation through proteolytic cleavage) [Huang 2015]
Variants in Rattus norvegicus: enzyme downregulation by siRNA and shRNA sequence targeting caspase-11 [Huang 2015]
Names used in Rattus norvegicus: caspase-11 [de Rivero Vaccari 2008, de Rivero Vaccari 2009, Fradejas 2010]; caspase 11 [Ayuso 2010]

References:
[Wang 1996] Wang, S.; Miura, M.; Jung, Y.K.; Zhu, H.; Gagliardini, V.; Shi, L.; Greenberg, A.H.; Yuan, J. Identification and characterization of Ich-3, a member of the interleukin-1beta converting enzyme (ICE)/Ced-3 family and an upstream regulator of ICE (1996), J. Biol. Chem., 271, 20580-20587.
[Kang 2000] Kang, S.J.; Wang, S.; Hara, H.; Peterson, E.P.; et al. Dual role of caspase-11 in mediating activation of caspase-1 and caspase-3 under pathological conditions (2000), J. Cell Biol., 149, 613-622.
[Kang 2005] Kang, K.; Oh, Y.K.; Choue, R.; Kang, S.J. Scutellariae radix extracts suppress ethanol-induced caspase-11 expression and cell death in N(2)a cells (2005), Brain Res. Mol. Brain Res., 142, 139-145.
[Hur 2001] Hur, J.; Kim, S.Y.; Kim, H.; Cha, S.; Lee, M.S.; Suk, K. Induction of caspase-11 by inflammatory stimuli in rat astrocytes: lipopolysaccharide induction through p38 mitogen-activated protein kinase pathway (2001), FEBS Lett., 507, 157-162.
[Arai 2004] Arai, H.; Furuya, T.; Yasuda, T.; Miura, M.; Mizuno, Y.; Mochizuki, H. Neurotoxic effects of lipopolysaccharide on nigral dopaminergic neurons are mediated by microglial activation, interleukin-1beta, and expression of caspase-11 in mice (2004), J. Biol. Chem., 279, 51647-51653.
[Namba 2009] Namba, T.; Tanaka, K.I.; Ito, Y.; Ishihara, T.; Hoshino, T.; Gotoh, T.; Endo, M.; Sato, K.; Mizushima, T. Positive Role of CCAAT/Enhancer-Binding Protein Homologous Protein, a Transcription Factor Involved in the Endoplasmic Reticulum Stress Response in the Development of Colitis (2009), Am. J. Pathol., 174, 1786-1798.
[Yi 2009] Yi, J.Y.; Hirabayashi, Y.; Choi, Y.K.; Kodama, Y.; Kanno, J.; Han, J.H.; Inoue, T.; Yoon, B.I. Benzene activates caspase-4 and -12 at the transcription level, without an association with apoptosis, in mouse bone marrow cells lacking the p53 gene (2009), Arch. Toxicol., 83, 795-803.
[Suyama 2008] Suyama, K.; Ohmuraya, M.; Hirota, M.; Ozaki, N.; Ida, S.; Endo, M.; Araki, K.; Gotoh, T.; Baba, H.; Yamamura, K. C/EBP homologous protein is crucial for the acceleration of experimental pancreatitis (2008), Biochem. Biophys. Res. Commun., 367, 176-182.
[Heo 2009] Heo, H.; Yoo, L.; Shin, K.S.; Kang, S.J. Suppression of caspase-11 expression by histone deacetylase inhibitors (2009), Biochem. Biophys. Res. Commun., 378, 79-83.
[Lee 2008] Lee, J.M.; Kim, Y.J.; Ra, H.; Kang, S.J.; Han, S.; Koh, J.Y.; Kim, Y.H. The involvement of caspase-11 in TPEN-induced apoptosis (2008), FEBS Lett., 582, 1871-1876.
[Bulosan 2009] Bulosan, M.; Pauley, K.M.; Yo, K.; Chan, E.K.; Katz, J.; Peck, A.B.; Cha, S. Inflammatory caspases are critical for enhanced cell death in the target tissue of Sjoegrens syndrome before disease onset (2009), Immunol. Cell Biol., 87, 81-90.
[Melcher 2008] Melcher, M.; Unger, B.; Schmidt, U.; Rajantie, I.A.; Alitalo, K.; Ellmeier, W. Essential roles for the Tec family kinases Tec and Btk in M-CSF receptor signaling pathways that regulate macrophage survival (2008), J. Immunol., 180, 8048-8056.
[de Rivero Vaccari 2008] de Rivero Vaccari, J.P.; Lotocki, G.; Marcillo, A.E.; Dietrich, W.D.; Keane, R.W. A molecular platform in neurons regulates inflammation after spinal cord injury (2008), J. Neurosci., 28, 3404-3414.
[Choi 2009] Choi, J.R.; Heo, H.; Lang, Y.; Shin, K.S.; Kang, S.J. Apoptosis signal-regulating kinase 1 regulates the expression of caspase-11 (2009), FEBS Lett., 583, 3016-3020.
[de Rivero Vaccari 2009] de Rivero Vaccari, J.P.; Lotocki, G.; Alonso, O.F.; Bramlett, H.M.; Dietrich, W.D.; Keane, R.W. Therapeutic neutralization of the NLRP1 inflammasome reduces the innate immune response and improves histopathology after traumatic brain injury (2009), J. Cereb. Blood Flow Metab., 29, 1251-1261.
[Fradejas 2010] Fradejas, N.; Pastor, M.D.; Burgos, M.; Beyaert, R.; Tranque, P.; Calvo, S. Caspase-11 mediates ischemia-induced astrocyte death: involvement of endoplasmic reticulum stress and C/EBP homologous protein (2010), J. Neurosci. Res., 88, 1094-1105.
[Ayuso 2010] Ayuso, M.I.; Garcia-Bonilla, L.; Martin, M.E.; Salinas, M. Assessment of protein expression levels after transient global cerebral ischemia using an antibody microarray analysis (2010), Neurochem. Res., 35, 1239-1247.
[Yoo 2011] Yoo, L.; Hong, S.; Shin, K.S.; Kang, S.J. PARP-1 regulates the expression of caspase-11 (2011), Biochem. Biophys. Res. Commun., 408, 489-493.
[Kayagaki 2011] Kayagaki, N.; Warming, S.; Lamkanfi, M.; Vande Walle, L.; Louie, S.; Dong, J.; Newton, K.; Qu, Y.; Liu, J.; Heldens, S.; Zhang, J.; Lee, W.P.; Roose-Girma, M.; Dixit, V.M. Non-canonical inflammasome activation targets caspase-11 (2011), Nature, 479, 117-121.
[Shin 2013] Shin, S.; Brodsky, I.E. Caspase-11: the noncanonical guardian of cytosolic sanctity (2013), Cell Host Microbe, 13, 243-245.
[Ng 2013] Ng, T.M.; Monack, D.M. Revisiting caspase-11 function in host defense (2013), Cell Host Microbe, 14, 9-14.
[Py 2014] Py, B.F.; Jin, M.; Desai, B.N.; Penumaka, A.; Zhu, H.; Kober, M.; Dietrich, A.; Lipinski, M.M.; Henry, T.; Clapham, D.E.; Yuan, J. Caspase-11 controls interleukin-1beta release through degradation of TRPC1 (2014), Cell Rep., 6, 1122-1128.
[Vigano 2013] Vigano, E.; Mortellaro, A. Caspase-11: the driving factor for noncanonical inflammasomes (2013), Eur. J. Immunol., 43, 2240-2245.
[Stowe 2015] Stowe, I.; Lee, B.; Kayagaki, N. Caspase-11: arming the guards against bacterial infection (2015), Immunol. Rev., 265, 75-84.
[Aachoui 2013] Aachoui, Y.; Leaf, I.A.; Hagar, J.A.; Fontana, M.F.; Campos, C.G.; Zak, D.E.; Tan, M.H.; Cotter, P.A.; Vance, R.E.; Aderem, A.; Miao, E.A. Caspase-11 protects against bacteria that escape the vacuole (2013), Science, 339, 975-978.
[Huang 2015] Huang, W.; Xie, W.B.; Qiao, D.; Qiu, P.; Huang, E.; Li, B.; Chen, C.; Liu, C.; Wang, Q.; Lin, Z.; Wang, H. Caspase-11 plays an essential role in methamphetamine-induced dopaminergic neuron apoptosis (2015), Toxicol. Sci., 145, 68-79.
[Lee 2018] Lee, B.L.; Stowe, I.B.; Gupta, A.; Kornfeld, O.S.; Roose-Girma, M.; Anderson, K.; Warming, S.; Zhang, J.; Lee, W.P.; Kayagaki, N. Caspase-11 auto-proteolysis is crucial for noncanonical inflammasome activation (2018), J. Exp. Med., 215, 2279-2288 .
[Kayagaki 2015] Kayagaki, N.; Stowe, I.B.; Lee, B.L.; ORourke, K.; Anderson, K.; Warming, S.; Cuellar, T.; Haley, B.; Roose-Girma, M.; Phung, Q.T.; Liu, P.S.; Lill, J.R.; Li, H.; Wu, J.; Kummerfeld, S.; Zhang, J.; Lee, W.P.; Snipas, S.J.; Salvesen, G.S.; Morris, L.X.; Fitzgerald, L.; Zhang, Y.; Bertram, E.M.; Goodnow, C.C.; Di, D.i.x. Caspase-11 cleaves gasdermin D for non-canonical inflammasome signalling (2015), Nature, 526, 666-671 .
[Aglietti 2016] Aglietti, R.A.; Estevez, A.; Gupta, A.; Ramirez, M.G.; Liu, P.S.; Kayagaki, N.; Ciferri, C.; Dixit, V.M.; Dueber, E.C. GsdmD p30 elicited by caspase-11 during pyroptosis forms pores in membranes (2016), Proc. Natl. Acad. Sci. USA, 113, 7858-7863 .
[Perlee 2020] Perlee, D.; de Beer, R.; Florquin, S.; van der Poll, T.; van't Veer, C.; de Vos, A.F. Caspase-11 contributes to pulmonary host defense against Klebsiella pneumoniae and local activation of coagulation (2020), Am. J. Physiol. Lung Cell Mol. Physiol., 319, L105-L114.
[Liu 2023] Liu, M.; Cao, W.; Qin, X.; Tong, J.; Wu, X.; Cheng, Y. Caspase-11 contributes to pain hypersensitivity in the later phase of CFA-induced pain of mice (2023), Brain Res., 1801, 148172.
[Huang 2019] Huang, X.; Feng, Y.; Xiong, G.; Whyte, S.; Duan, J.; Yang, Y.; Wang, K.; Yang, S.; Geng, Y.; Ou, Y.; Chen, D. Caspase-11, a specific sensor for intracellular lipopolysaccharide recognition, mediates the non-canonical inflammatory pathway of pyroptosis (2019), Cell Biosci., 9, 31.
[Liu 2020] Liu, M.; Zhou, K.; Xu, Z.; Ma, H.; Cao, X.; Yin, X.; Zeng, W.; Zahid, A.; Fu, S.; Ni, K.; Ye, X.; Zhou, Y.; Bai, L.; Zhou, R.; Jin, T. Crystal structure of caspase-11 CARD provides insights into caspase-11 activation (2020), Cell Discov., 6, 70.
[Akuma 2024] Akuma, D.C.; Wodzanowski, K.A.; Schwartz Wertman, R.; Exconde, P.M.; Vazquez Marrero, V.R.; Odunze, C.E.; Grubaugh, D.; Shin, S.; Taabazuing, C.; Brodsky, I.E. Catalytic activity and autoprocessing of murine caspase-11 mediate noncanonical inflammasome assembly in response to cytosolic LPS (2024), eLife, 13, e83725.
[Krause 2019] Krause, K.; Daily, K.; Estfanous, S.; Hamilton, K.; Badr, A.; Abu Khweek, A.; Hegazi, R.; Anne, M.N.; Klamer, B.; Zhang, X.; Gavrilin, M.A.; Pancholi, V.; Amer, A.O. Caspase-11 counteracts mitochondrial ROS-mediated clearance of Staphylococcus aureus in macrophages (2019), EMBO Rep., 20, e48109.
[Mamantopoulos 2019] Mamantopoulos, M.; Frising, U.C.; Asaoka, T.; van Loo, G.; Lamkanfi, M.; Wullaert, A. El Tor biotype Vibrio cholerae activates the caspase-11-independent canonical Nlrp3 and pyrin inflammasomes (2019), Front. Immunol., 10, 2463.
[Cheng 2023] Cheng, Y.; Manabe, I.; Hayakawa, S.; Endo, Y.; Oishi, Y. Caspase-11 contributes to site-1 protease cleavage and SREBP1 activation in the inflammatory response of macrophages (2023), Front. Immunol., 14, 1009973.
[Zaslona 2020] Zaslona, Z.; Flis, E.; Nulty, C.; Kearney, J.; Fitzgerald, R.; Douglas, A.R.; McNamara, D.; Smith, S.; ONeill, L.A.J.; Creagh, E.M. Caspase-4 a therapeutic target for peptic ulcer disease (2020), ImmunoHorizons, 4, 627-633.
[Agnew 2021] Agnew, A.; Nulty, C.; Creagh, E.M. Regulation, activation and function of caspase-11 during health and disease (2021), Int. J. Mol. Sci., 22, 1506.
[Bibo-Verdugo 2022] Bibo-Verdugo, B.; Joglekar, I.; Karadi Giridhar, M.N.; Ramirez, M.L.; Snipas, S.J.; Clark, A.C.; Poreba, M.; Salvesen, G.S. Resurrection of an ancient inflammatory locus reveals switch to caspase-1 specificity on a caspase-4 scaffold (2022), J. Biol. Chem., 298, 101931.
[Miao 2019] Miao, N.; Yin, F.; Xie, H.; Wang, Y.; Xu, Y.; Shen, Y.; Xu, D.; Yin, J.; Wang, B.; Zhou, Z.; Cheng, Q.; Chen, P.; Xue, H.; Zhou, L.; Liu, J.; Wang, X.; Zhang, W.; Lu, L. The cleavage of gasdermin D by caspase-11 promotes tubular epithelial cell pyroptosis and urinary IL-18 excretion in acute kidney injury (2019), Kidney Int., 96, 1105-1120.
[Chan 2023] Chan, A.H.; Burgener, S.S.; Vezyrgiannis, K.; Wang, X.; Acklam, J.; Von Pein, J.B.; Pizzuto, M.; Labzin, L.I.; Boucher, D.; Schroder, K. Caspase-4 dimerisation and D289 auto-processing elicit an interleukin-1beta-converting enzyme (2023), Life Sci. Alliance, 6, e202301908.
[Lu 2019] Lu, Y.; Meng, R.; Wang, X.; Xu, Y.; Tang, Y.; Wu, J.; Xue, Q.; Yu, S.; Duan, M.; Shan, D.; Wang, Q.; Wang, H.; Billiar, T.R.; Xiao, X.; Chen, F.; Lu, B. Caspase-11 signaling enhances graft-versus-host disease (2019), Nat. Commun., 10, 4044.
[Li 2021] Li, Z.; Liu, W.; Fu, J.; Cheng, S.; Xu, Y.; Wang, Z.; Liu, X.; Shi, X.; Liu, Y.; Qi, X.; Liu, X.; Ding, J.; Shao, F. Shigella evades pyroptosis by arginine ADP-riboxanation of caspase-11 (2021), Nature, 599, 290-295.
[Devant 2023] Devant, P.; Dong, Y.; Mintseris, J.; Ma, W.; Gygi, S.P.; Wu, H.; Kagan, J.C. Structural insights into cytokine cleavage by inflammatory caspase-4 (2023), Nature, 624, 451-459.